Causal activity model. Organism: Mus musculus.

1. activity of Large1 [mutant phenotype: PMID 19346129]
   occurs in: muscle tissue [PMID 19346129]
   is causally upstream of or within synaptic assembly at neuromuscular junction [mutant phenotype: PMID 19346129]
2. activity of Large1 [mutant phenotype: PMID 19346129]
   occurs in: neuromuscular junction [PMID 19346129]
   is causally upstream of or within protein O-linked glycosylation [mutant phenotype: PMID 19346129]
3. activity of Large1 [mutant phenotype: PMID 19346129]
   is causally upstream of or within nerve development [mutant phenotype: PMID 19346129]
4. activity of Large1 [mutant phenotype: PMID 19346129]
   is causally upstream of or within acetylcholine receptor signaling pathway [mutant phenotype: PMID 19346129]
5. activity of Large1 [mutant phenotype: PMID 19346129]
   is causally upstream of or within protein-containing complex assembly [mutant phenotype: PMID 19346129]
6. activity of Large1 [mutant phenotype: PMID 19346129]
   is causally upstream of or within gene expression [mutant phenotype: PMID 19346129]
7. activity of Large1 [mutant phenotype: PMID 19346129]
   is causally upstream of or within neuromuscular junction development [mutant phenotype: PMID 19346129]

Gene products: Large1

Model: Large1 mouse PMID:19346129